MNXR157419: Fatty Acid Beta Oxidation Trans (C10:2->C10:1), Mitochondrial

Reaction: (3E)-decenoyl-CoA (MNXM1105996) + NADP(+) (MNXM5) = H(+) (MNXM1) + NADPH (MNXM738702) + Cis2Trans4Decadienoyl Coenzyme A (MNXM744672)
Mass and charge balanced.

The same reaction in each source database:
- BiGG FAOXTC102C101m (Fatty Acid Beta Oxidation Trans (C10:2->C10:1), Mitochondrial): Nicotinamide adenine dinucleotide phosphate + 3-Decenoyl Coenzyme A = H+ + Nicotinamide adenine dinucleotide phosphate - reduced + Cis2Trans4Decadienoyl Coenzyme A
